IL-15 signaling pathways
Interleukin-15 (dys)regulation of lymphoid homeostasis: Implications for therapy of autoimmunity and cancer. Thomas A. Waldmann, et al. J Exp Med. 2020 Jan 6;217(1):e20191062. PMC7037239, F1

IL-15 signaling pathways. IL-15, in one scenario at left, binds to the heterotrimeric receptor in cis (; ). At right, IL-15 binds to the high-affinity IL-15Rα subunit expressed on antigen-presenting cells and is presented in trans to IL-2/IL-15Rβγ heterodimers on NK or CD8 T cells (). Activation proceeds via three pathways. The first involves JAK1/3/STAT3/5 activation, with phosphorylated STAT proteins forming dimers trafficking to the nucleus for transcriptional activation. In the second IL-15 pathway, adaptor protein Shc binds to a phosphotyrosine residue on IL-2/IL-15Rβ, resulting in activation of the Shc, Grb2, GAB2, P13K, and AkT signaling pathway (). In the third pathway, IL-15 signaling is associated with activation of Grb2 and SOS to form a Grb2/SOS complex that activates the RAS-RAF MAPK pathway involved in cellular proliferation. Collectively, these signaling pathways induce expression and activation of c-Myc, c-Fos, c-Jun, Bcl-2, Bcl-xL, Mcl-1, NF-κB, and TNFα (modified from ).

Candidate Homo sapiens genes, from OCR of the figure and alias matching: JAK3, JAK1, STAT3, GRB2, GAB2, MTOR
Candidate Mus musculus genes, from OCR of the figure and alias matching: Jak3, Jak1, Stat3, Grb2, Gab2, ras, Apk, Mtor, Myc, Bc1
